Text mining of the figure suggests these Homo sapiens genes: SLC6A4, MLXIPL, COMT, DRD2, BDNF, HECTD4, CYP1A2, ALDH2, PDSS2, AHR, CYP2A6, ABCG2, POR

Caption: Genetic variants and their effects on caffeine dependence. The SLC6A4 gene encodes an integral membrane protein that transports serotonin (5-hydroxytryptpamine, 5-HT) from synaptic spaces into presynaptic neurons. SLC6A4 variant is associated with higher caffeine intake and increased activity in the serotonergic raphe nuclei. Genes encoding the DA D2 receptor (DRD2), DA transporter (DAT) and catechol-O-methyltransferase (COMT) are thought to be responsible for dopaminergic signaling in reward mechanisms implicated in caffeine addiction. DRD2 regulates the expression of dopamine D2 receptors on dopaminergic neurons. DRD2 variants regulate the expression of D2 receptors or their binding potential to DA, leading to higher DA levels and addictive behaviors. Meanwhile, the DAT eliminates DA at synapses and modulates post-synaptic dopaminergic signaling. DAT variants are associated with reduced expression of DAT, resulting in elevated synaptic DA levels and addictive behavior. COMT mediates the expression of COMT which is involved in DA degradation. COMT variants have been associated with higher DA levels and enhanced activation in the regions related to addictive action. Brain-derived neurotrophic factor (BDNF) is a member of growth factors in the neurotrophin family expressed throughout the nervous system. Caffeine consumption promotes the release of BDNF. The released BDNF can bind the TrkB receptor on the dopaminergic neurons, activate its downstream signaling pathway and promote the release of neurotransmitters, including DA, glutamate and serotonin, to enhance addictive behavior. The genes involved in caffeine metabolism, including CYP1A2, ADORA2A, AHR, POR, ABCG2, CYP2A6, PDSS2, HECTD4, and ALDH2 genes, promote caffeine metabolism. Caffeine and its metabolites act as adenosine receptor antagonists to block adenosine receptors, eventually promoting the release of neurotransmitters, including DA, serotonin, and glutamate, and enhancing addictive action
Paper: Genetic susceptibility to caffeine intake and metabolism: a systematic review. Jazreel Ju-Li Low, et al. J Transl Med. 2024;22(NA). PMC11515775, F4
Pathway figure: Genetic variants and their effects on caffeine dependence
